Sucrose in Faecalibacterium prausnitzii
Subsystem of OptFlux repository model iFap484, a genome-scale metabolic model of Faecalibacterium prausnitzii. It holds 1 reaction and 1 gene.

reaction | equation | compartment | EC | gene rule | PMID
FFSD: beta-fructofuranosidase | H2O_H2O + Sucrose 6-phosphate_C12H21O14P => D-Glucose 6-phosphate_C6H13O9P + D-Fructose_C6H12O6 | cytosol | 3.2.1.26 | FAEPRAA2165_02761 | -